Relations of Homo sapiens CYP1B1 in Comparative Toxicogenomics Database, through Pathway Commons
This database curates links between chemicals and genes. Its gene-to-gene pairs are inferred by rule, often only because both genes are linked to the same chemical, so the cited papers may not show a direct effect.

CYP1B1 catalyses a step that follows the step catalysed by AKR1C3 [PMID 10910964, 11074351, 15142886, 15285606, 15377160, 15507517 and 7 more]; CGB3 [PMID 10910964, 11074351, 15142886, 15285606, 15377160, 15507517 and 6 more]; CGB5 [PMID 10910964, 11074351, 15142886, 15285606, 15377160, 15507517 and 6 more]; CGB8 [PMID 10910964, 11074351, 15142886, 15285606, 15377160, 15507517 and 6 more]; CXCL8 [PMID 19879933, 28238931]; CYP19A1 [PMID 2171939, 8076586, 9435150, 9463332, 10227395, 10910964 and 21 more]; CYP1A1 [PMID 15720144, 15861043, 19879933]; CYP2C19 [PMID 9714305, 10910964, 11074351, 15142886, 15285606, 15377160 and 6 more]; CYP3A4 [PMID 2509067, 15720144, 15861043]; FSHB [PMID 10910964, 11074351, 15142886, 15285606, 15377160, 15507517 and 8 more]; HSD17B1 [PMID 10910964, 11074351, 15142886, 15285606, 15377160, 15507517 and 7 more]; HSD17B12 [PMID 10910964, 11074351, 15142886, 15285606, 15377160, 15507517 and 8 more]; HSD17B2 [PMID 1449532, 8099587, 8910454, 9380738, 10910964, 11074351 and 11 more]; HSD17B4 [PMID 10910964, 11074351, 15142886, 15285606, 15377160, 15507517 and 6 more]; HSD17B7 [PMID 1449532, 8910454, 9380738, 10910964, 11074351, 12732193 and 11 more]; HSPA1A [PMID 19879933, 31730894]; IGF2 [PMID 10910964, 11074351, 15142886, 15285606, 15377160, 15507517 and 6 more]; LRAT [PMID 15258110, 18316031]; RBP1 [PMID 15258110, 16150442]; STRA6 [PMID 15258110, 18316031]; TGFB1 [PMID 10910964, 11074351, 15142886, 15285606, 15377160, 15507517 and 6 more]; TNF [PMID 10910964, 11074351, 15142886, 15285606, 15377160, 15507517 and 6 more]; TP53 [PMID 15720144, 15861043, 29471073].
CYP1B1 catalyses a step that precedes the step catalysed by ABCC4 [PMID 19879933, 22155354]; AKR1A1 [PMID 15720144, 19879933, 21910479]; AKR1B1 [PMID 19879933, 21910479]; AKR1B10 [PMID 19879933, 21910479]; AKR1C1 [PMID 19879933, 21910479]; AKR1C2 [PMID 19879933, 21910479]; AKR1C3 [PMID 19879933, 21910479]; AKR1C4 [PMID 19879933, 21910479]; CYP1A1 [PMID 15720144, 15958554, 19879933, 32227843]; CYP2C8 [PMID 28478157, 31629065]; CYP2C9 [PMID 28478157, 31629065]; CYP2D6 [PMID 28478157, 31629065]; CYP2S1 [PMID 19713358, 19879933]; CYP3A4 [PMID 2271712, 2509067, 2655891, 19879933, 28478157, 31629065]; GNMT [PMID 19146867, 36442682]; GSTA2 [PMID 28478157, 31629065]; GSTA4 [PMID 28478157, 31629065]; GSTM2 [PMID 28478157, 31629065]; GSTM4 [PMID 28478157, 31629065]; GSTP1 [PMID 11196146, 17279779, 28478157, 31629065]; NAT1 [PMID 11505221, 17279779, 29596660]; NAT2 [PMID 12222688, 12618593, 17279779, 18842621, 28536864, 29596660]; NQO1 [PMID 29281794, 31629065]; NQO2 [PMID 29281794, 31629065]; PTGS1 [PMID 11159734, 19879933].
CYP1B1 catalyses a step that precedes the step catalysed by PTGS2 [PMID 11159734, 19879933]; SULT1A1 [PMID 11181495, 12067565, 15616152, 17279779, 17293380, 19666078 and 2 more]; SULT1A2 [PMID 447677, 15616152, 17279779, 26940682]; SULT1A3 [PMID 11181495, 17279779]; UGT1A [PMID 15944213, 17279779]; UGT1A1 [PMID 11442279, 14557274, 15310245, 15769885, 15986396, 17279779 and 1 more]; UGT1A10 [PMID 14557274, 15310245, 17279779, 19666078]; UGT1A3 [PMID 15310245, 17279779]; UGT1A4 [PMID 15310245, 15986396, 17279779]; UGT1A7 [PMID 14557274, 15310245, 17279779, 19666078]; UGT1A8 [PMID 14557274, 15310245, 15986396, 17279779, 19666078]; UGT1A9 [PMID 11375903, 14557274, 15310245, 15986396, 17279779, 19666078]; UGT2A1 [PMID 19879933, 21164388]; UGT2B10 [PMID 15986396, 17279779]; UGT2B15 [PMID 7574722, 7835232, 19666078].
CYP1B1 changes the state of ABCC2 [PMID 15479032, 21689630]; AHR [PMID 9168260, 11141357, 14644660, 15276085, 15479032, 15667830 and 12 more]; AKT1 [PMID 15479032, 16789737, 19666078, 38230788]; ALB [PMID 15720144, 15958554]; APP [PMID 15276085, 16162502]; AR [PMID 9168260, 10771140, 15479032, 19666078, 27137136, 29162470 and 1 more]; ARNT [PMID 10939628, 15276085, 15479032, 20846786]; BID [PMID 15276085, 15479032, 16158945, 16243959, 18546268, 19497411 and 3 more]; BIRC3 [PMID 15486995, 19666078]; CASP1 [PMID 15720144, 15958554, 35297523]; CASP3 [PMID 15276085, 15479032, 15486995, 15720144, 15958554, 16158945 and 12 more]; CASP7 [PMID 15486995, 15720144, 15958554, 19666078, 21983885]; CASP8 [PMID 15276085, 15479032, 15486995, 15720144, 15958554, 18546268 and 3 more]; CASP9 [PMID 15276085, 15479032, 15486995, 15720144, 15958554, 19397994 and 5 more]; CBR1 [PMID 15479032, 25526675]; CCL11 [PMID 15276085, 22254182]; CCL2 [PMID 9168260, 15479032, 19666078, 20816778, 24134915, 36416909]; CCL3 [PMID 15479032, 36416909]; CDK2 [PMID 11322924, 15479032]; CDKN1A [PMID 11322924, 15479032, 19666078, 26872304]; COMT [PMID 15479032, 30684530]; CSF2 [PMID 10645887, 15479032]; CXCL12 [PMID 15479032, 20549624]; CXCL8 [PMID 8969274, 15276085, 15479032, 18377686, 18824010, 20541004 and 2 more]; CYP1A1 [PMID 9168260, 11141357, 11454723, 15276085, 15479032, 15667830 and 10 more].
CYP1B1 changes the state of CYP1A2 [PMID 16243959, 32278787]; CYP3A4 [PMID 21641981, 36442682]; DNMT3A [PMID 15720144, 15958554, 20426865]; DNMT3B [PMID 15479032, 30684530]; EDN1 [PMID 10939628, 15479032]; EGFR [PMID 19666078, 38230788]; EP300 [PMID 15479032, 19666078, 20153296, 30684530]; ESR1 [PMID 9048584, 9168260, 9751507, 10397250, 10964929, 11162928 and 53 more]; ESR2 [PMID 9168260, 9751507, 10964929, 11368622, 11502892, 11518614 and 28 more]; ESRRA [PMID 14638870, 15479032, 15955695, 16515477]; ESRRB [PMID 14638870, 15479032]; ESRRG [PMID 14638870, 15479032]; FOS [PMID 15322261, 19666078]; GPER1 [PMID 15479032, 17088055]; GREB1 [PMID 15276085, 15479032, 20846786, 23019147]; GSDMD [PMID 15720144, 15958554]; H1-3 [PMID 15479032, 27156127]; HDAC1 [PMID 15479032, 30684530]; HEXA [PMID 19666078, 36350155]; HIF1A [PMID 10939628, 15479032, 19666078, 20153296]; HPRT1 [PMID 15720144, 15958554, 19879933, 22745795, 27913846]; HSP90AB2P [PMID 15479032, 27156127]; HSPA5 [PMID 15720144, 15958554]; ICAM1 [PMID 15276085, 18539414, 27137136, 28214884]; IL12B [PMID 9168260, 36416909].
CYP1B1 changes the state of IL1B [PMID 15720144, 15958554, 19666078, 29960001, 35297523, 37436145]; IL6 [PMID 15276085, 15479032, 15720144, 15958554, 17266178, 19666078 and 5 more]; INS [PMID 17192482, 19666078]; JAK1 [PMID 15276085, 18995957]; JUN [PMID 15322261, 19666078, 38230788]; JUND [PMID 15479032, 23019147]; KHDRBS2 [PMID 15479032, 27156127]; KMT2A [PMID 15479032, 17468513]; KRT78 [PMID 15479032, 27156127]; MAPK1 [PMID 19666078, 37993079, 38230788]; MAPK3 [PMID 37993079]; MBD2 [PMID 15479032, 30684530]; MMP2 [PMID 15276085, 15479032, 16598420, 19666078, 21803068, 23877152 and 1 more]; MTNR1B [PMID 15720144, 15958554, 35940284]; MUC2 [PMID 30904571, 36442682]; MUC5AC [PMID 30904571, 36442682]; MUC5B [PMID 30904571, 36442682]; NCOA1 [PMID 10964929, 15479032, 23383871, 27156127, 29688519]; NCOA2 [PMID 10964929, 15084758, 15479032, 23583298]; NCOA3 [PMID 15276085, 15479032, 20846786, 27156127]; NELFE [PMID 15479032, 27156127]; NFKB1 [PMID 12444159, 15142886, 15276085, 15901486, 18187806, 32781018]; NFKBIA [PMID 15322261, 19666078]; NFKBIB [PMID 15322261, 19666078]; NR1H3 [PMID 15479032, 23352501].
CYP1B1 changes the state of NR1I2 [PMID 9168260, 15479032, 15720144, 15958554, 16054614, 19666078 and 6 more]; NR3C1 [PMID 15479032, 25136773]; NRIP1 [PMID 15479032, 23383871]; PARP1 [PMID 12791511, 15276085, 15479032, 15572374, 15896711, 16243959 and 11 more]; PCNA [PMID 19666078, 26872304]; PGR [PMID 14579009, 19666078]; PIK3CA [PMID 19666078, 38230788]; PNRC1 [PMID 14638870, 15479032]; PPARG [PMID 9168260, 11343698, 19666078, 27137136, 33049310]; PTGS2 [PMID 15276085, 15465334]; PTK2 [PMID 11403899, 11681415, 12791511, 15276085, 15479032, 16118406 and 30 more]; PYCARD [PMID 19666078, 29960001]; RARB [PMID 15720144, 15958554, 20426865]; RELA [PMID 12444159, 15142886, 15276085, 15901486, 18187806, 32781018]; RPS20 [PMID 15479032, 27156127]; RXRA [PMID 15479032, 21689630]; SELE [PMID 27137136, 28214884]; SERPINE1 [PMID 14534369, 15479032]; SHBG [PMID 11792437, 15479032, 15556074, 19666078, 25349334]; SNCA [PMID 19666078, 27425033]; SOD2 [PMID 9168260, 22009531]; SP1 [PMID 9168260, 15479032, 17088408, 22009531]; SRC [PMID 19666078, 38230788]; STAT3 [PMID 15276085, 18995957]; SULT2A1 [PMID 15479032, 23352501].
CYP1B1 changes the state of THRA [PMID 15479032, 19666078, 27137136, 29688519, 33049310]; THRB [PMID 15479032, 16243959, 18584933, 19666078, 27137136, 29688519 and 1 more]; TK1 [PMID 15720144, 15958554, 28077981]; TMEM205 [PMID 15479032, 27156127]; TNF [PMID 15276085, 15479032, 17934341, 23426871, 25815690, 36416909]; TOMM20 [PMID 15720144, 15958554, 35940284]; TOP2A [PMID 16243959, 22218491]; TP53 [PMID 9168260, 12727806, 15720144, 15958554, 17279779, 19666078 and 4 more]; TSC22D3 [PMID 15479032, 25136773]; TSPYL5 [PMID 15479032, 27156127]; VCAM1 [PMID 27137136, 28214884]; VDR [PMID 15479032, 17088408]; VEGFA [PMID 15479032, 18252963, 19666078, 20153296].
CYP1B1 controls consumption of 1,3-Dinitropyrene [PMID 11113705]; 1,8-Dinitropyrene [PMID 11113705]; 1-nitropyrene [PMID 11525925]; 17beta-estradiol [PMID 1449532, 8910454, 9380738, 9463332, 10227395, 10910964 and 15 more]; 3-Nitrofluoranthene [PMID 11113705]; 4-(N-nitrosomethylamino)-1-(3-pyridyl)butan-1-one [PMID 11774366]; 5,7-dihydroxy-4'-methoxyflavone [PMID 21482471]; 5-Hydroxyflavone [PMID 30964977]; 7,12-dimethyltetraphene [PMID 7588239, 8674863, 10037446, 10497882, 10581206, 11376689 and 5 more]; Benzo[a]pyrene-7,8-diol [PMID 15720144, 15861043]; Benzo[ghi]perylene [PMID 23879290]; Benzo[k]fluoranthene [PMID 17919675]; PhIP [PMID 17279779]; Resveratrol [PMID 15276085]; Sudan I [PMID 17159775]; acenaphthene [PMID 25642975]; acenaphthylene [PMID 25642975]; aflatoxin B1 [PMID 36442682]; all-trans-retinol [PMID 15258110]; alpha-naphthoflavone [PMID 16120791]; amine [PMID 15122594]; amodiaquine [PMID 31629065]; arachidonic acid [PMID 15258110]; benzo[a]pyrene [PMID 15958554, 19879933, 19919601, 32159784, 32553695]; biochanin A [PMID 15479032].
CYP1B1 controls consumption of chrysin [PMID 19666078, 30964977]; cirsiliol [PMID 19601638]; clozapine [PMID 18809730]; dibenzo[a,l]pyrene [PMID 21527924]; ellipticine [PMID 22917556]; estrogen [PMID 15342454, 15734958, 15777990, 15987428, 16850246]; estrone [PMID 10337002, 12038704, 15763594, 16207128, 28985473]; eupatorin [PMID 21482471]; formononetin [PMID 15479032]; genkwanin [PMID 19666078]; geraniol [PMID 18824010]; indirubin [PMID 14637189]; melatonin [PMID 15616152]; nimesulide [PMID 26524229]; phenanthrene [PMID 17035385, 19766613, 27137136]; polycyclic arene [PMID 15122594]; pyrene [PMID 15016593]; scutellarein [PMID 19666078]; sinensetin [PMID 19666078]; tangeretin [PMID 29626627].
CYP1B1 controls expression of CASP3 [PMID 24239969]; CASP7 [PMID 24239969]; GPX4 [PMID 37993079]; SLC7A11 [PMID 37993079]; TP53 [PMID 32553695].
CYP1B1 controls production of 1,4-naphthoquinone [PMID 16243959]; 1-naphthol [PMID 16243959]; 4-hydroxy-17beta-estradiol [PMID 11555828, 15142886, 15901486, 18187806, 32781018]; 4-methoxy-17beta-estradiol [PMID 9706865]; 6-hydroxyluteolin [PMID 19666078]; 7,12-dimethyltetraphene [PMID 9168260]; 9-phenanthrol [PMID 27137136]; Benzo[a]pyrene-7,8-diol [PMID 19879933]; Benzo[ghi]perylene [PMID 23879290]; Clozapine N-oxide [PMID 18809730]; N-desmethylclozapine [PMID 18809730]; N-hydroxy-PhIP [PMID 17279779]; aflatoxin M1 [PMID 36442682]; apigenin [PMID 19666078]; baicalein [PMID 19666078]; benzo[a]pyrene diol epoxide I [PMID 15720144, 15958554]; citral [PMID 18824010]; daidzein [PMID 15479032]; genistein [PMID 15479032]; trans-1,2-dihydronaphthalene-1,2-diol [PMID 16243959].
CYP1B1 has its expression controlled by AHR [PMID 14729655, 16984957, 19497421, 19536146, 20171976, 20619336 and 21 more]; AR [PMID 15041469]; ARNT [PMID 24299737]; BMP2 [PMID 31887333]; BRCA1 [PMID 16567799]; CXCL8 [PMID 28238931]; EP300 [PMID 18842620]; ESR1 [PMID 19460354, 19574409, 22761658]; GUSB [PMID 26438400]; IFNA1 [PMID 20370541]; IFNA13 [PMID 20370541]; IFNG [PMID 32781018]; IL6 [PMID 31515600]; INS [PMID 28628672]; MECP2 [PMID 32147640]; NCOA2 [PMID 18842620]; NOG [PMID 27188386]; SP1 [PMID 12801909]; TGFB1 [PMID 9145908, 9405238, 21406171, 30165855, 31887333]; TIPARP [PMID 24806346]; TNF [PMID 23396138, 25233930].
CYP1B1 has its state changed by ABCB1 [PMID 15112361, 21053930]; ADIPOQ [PMID 19081562, 19563207, 22071320, 24299737]; AHR [PMID 19574409]; AKR1C3 [PMID 19010312, 19563207, 20036328, 22071320, 24299737]; ALPP [PMID 1495895, 19563207, 27966929]; ARNT [PMID 16567799, 24299737]; BMP15 [PMID 19563207, 22071320, 22366471, 24299737]; BMP2 [PMID 19563207, 22071320, 23313114, 24299737]; CGA [PMID 19501113, 19563207, 20378682, 22071320, 22451503, 24299737]; CGB3 [PMID 8263139, 18191855, 19368227, 19563207, 20130263, 22071320 and 4 more]; CGB5 [PMID 8263139, 18191855, 19368227, 19563207, 20130263, 22071320 and 4 more]; CGB8 [PMID 8263139, 18191855, 19368227, 19563207, 20130263, 22071320 and 4 more]; COMT [PMID 15288375, 19563207, 22071320, 24299737]; CYP17A1 [PMID 19563207, 21427057, 27966929]; CYP19A1 [PMID 9435150, 12568797, 16024248, 16030167, 16054388, 16569475 and 8 more]; CYP1A1 [PMID 15276085, 19563207, 19666078, 20846786, 21053930, 22071320 and 2 more]; CYP1A2 [PMID 12814970, 15276085, 19666078, 20846786, 21053930]; CYP2C19 [PMID 9714305, 19563207, 22071320, 24299737]; CYP3A7 [PMID 15985487, 19563207, 27966929]; ESR1 [PMID 16061840, 19563207, 19574409, 22071320, 24299737]; ESRRA [PMID 19563207, 20351196, 22071320, 24299737]; FGF8 [PMID 19563207, 22071320, 24299737]; FGF9 [PMID 19563207, 22071320, 22798350, 24299737]; FSHB [PMID 8263139, 15070871, 17028438, 18535249, 19081562, 19501113 and 16 more]; GDF9 [PMID 19563207, 22071320, 22366471, 24299737].
CYP1B1 has its state changed by HSD17B1 [PMID 16054388, 18855374, 19563207, 22071320, 24299737, 27966929]; HSD17B12 [PMID 16166196, 17280614, 17641292, 19563207, 22071320, 24299737]; HSD17B2 [PMID 16054388, 18855374, 19563207, 22071320, 24299737, 27966929]; HSD17B4 [PMID 16054388, 19563207, 22071320, 24299737, 27966929]; HSD17B7 [PMID 16054388, 19563207, 22071320, 24299737, 27966929]; IGF1 [PMID 17656051, 19081562, 19563207, 21239528, 21315524, 22071320 and 4 more]; IGF2 [PMID 19563207, 22071320, 24055520, 24299737, 27966929]; IL6 [PMID 19563207, 27966929]; LHB [PMID 8263139, 19394185, 19563207, 22071320, 23433069, 24299737]; MAOA [PMID 26686552, 28476168]; MAOB [PMID 26686552, 28476168]; MECP2 [PMID 32147640]; NAMPT [PMID 19563207, 22071320, 23315983, 24299737]; PRL [PMID 2943108, 12650681, 19563207, 22071320, 24299737]; SLC22A1 [PMID 21053930, 24947867]; SLC22A6 [PMID 21053930, 21244849]; SLCO1A2 [PMID 21053930, 24947867]; SLCO1B1 [PMID 21053930, 24947867]; SLCO1B3 [PMID 21053930, 24947867]; SLCO2A1 [PMID 21053930, 24947867]; SLCO2B1 [PMID 21053930, 24947867]; SLCO5A1 [PMID 21053930, 24947867]; STS [PMID 16054388, 19563207, 27966929]; SULT1E1 [PMID 19563207, 22071320, 24299737]; TGFB1 [PMID 18635743, 19563207, 22071320, 24299737].
CYP1B1 has its state changed by TNF [PMID 16030167, 19563207, 22071320, 24299737, 27966929].
CYP1B1 is affected by (-)-epigallocatechin 3-gallate [PMID 22079256]; (-)-trans-epsilon-viniferin [PMID 12818727]; (R)-pantothenic acid [PMID 19397697]; (S)-duloxetine hydrochloride [PMID 33814510]; (S)-naringenin; 1,2,3,7,8-Pentachlorodibenzodioxin [PMID 23674508, 24472611, 25654323, 29738842]; 1,4-dihydroxy-2-naphthoic acid [PMID 27837168]; 1,8-Dinitropyrene [PMID 21887816]; 1-Aminopyrene [PMID 12107646]; 1-[4-(1,3-benzodioxol-5-ylmethyl)-1-piperazinyl]-2-(4-chlorophenoxy)ethanone [PMID 33814510]; 1-hydroxy-2-naphthoic acid [PMID 27837168]; 1-methyltryptophan [PMID 35687267]; 1-nitropyrene [PMID 12117779, 21887816, 37993079]; 17beta-estradiol [PMID 8674863, 15157572, 15837795, 16280380, 16474171, 19365803 and 17 more]; 17beta-hydroxy-5alpha-androstan-3-one [PMID 29581250]; 2',5'-Dideoxyadenosine [PMID 22167199]; 2'-hydroxychalcone [PMID 15596260]; 2,2',4,4',5,5'-hexachlorobiphenyl [PMID 20638727]; 2,2',4,4'-Tetrabromodiphenyl ether [PMID 19095052]; 2,3,4,7,8-Pentachlorodibenzofuran [PMID 19358281, 21703235, 21724226, 23674508, 24046277, 24472611 and 2 more]; 2,3,7,8-Tetrachlorodibenzofuran [PMID 20951181, 21703235, 21724226, 24046277, 25654323, 29738842]; 2,3,7,8-tetrachlorodibenzodioxine [PMID 7588239, 7646066, 8022408, 8175734, 8556712, 8674863 and 294 more]; 2,4-dibromophenyl 2,4,6-tribromophenyl ether [PMID 30796839]; 2,4-dichlorophenol; 2-(2-amino-3-methoxyphenyl)chromen-4-one [PMID 9495809, 12758056, 20093341].
CYP1B1 is affected by 2-(octylamino)-1-[4-(propan-2-ylthio)phenyl]-1-propanol [PMID 33814510]; 3',5'-cyclic AMP [PMID 32781018]; 3,3',4,4',5-pentachlorobiphenyl [PMID 15041469, 15908097, 15990133, 17686920, 19358281, 19615353 and 23 more]; 3,3'-diindolylmethane [PMID 11294972]; 3,4-dichloroaniline [PMID 24172598]; 3-Methylchrysene [PMID 31087746]; 3-Nitrobenzanthrone [PMID 34036453]; 3-[[oxo(pyridin-4-yl)methyl]hydrazo]-N-(phenylmethyl)propanamide [PMID 33814510]; 3-isobutyl-1-methyl-7H-xanthine [PMID 28628672]; 3-methylcholanthrene [PMID 9783729, 10402558, 11323195, 11328961, 11502733, 11922910 and 25 more]; 4',5,7-Trimethoxyflavone [PMID 17637178]; 4,4'-sulfonyldiphenol [PMID 28628672]; 4-(N-nitrosomethylamino)-1-(3-pyridyl)butan-1-one; 4-Methylchrysene [PMID 31087746]; 4-hydroxychalcone [PMID 15596260]; 4-hydroxynon-2-enal [PMID 12419474]; 5,7-dihydroxy-4'-methoxyflavone [PMID 10781868, 31621310]; 5-Hydroxyflavone; 5-Methylchrysene [PMID 31087746]; 5-aza-2'-deoxycytidine [PMID 17145863, 17630775, 20631054]; 5-azacytidine [PMID 12927368, 27590069]; 6-Methylchrysene [PMID 31087746]; 6-Nitrobenzo[a]pyrene [PMID 12107646]; 6-Nitrochrysene [PMID 12107646]; 6-prenylnaringenin [PMID 27269377].
CYP1B1 is affected by 7,12-dimethyltetraphene [PMID 7505439, 8033136, 11559018, 12097275, 12117779, 15596260 and 9 more]; 7-hydroxyflavone; 8-Br-cAMP [PMID 7588239, 22079614]; AH23848 [PMID 20093341]; Aloe emodin [PMID 27633141]; Aroclor 1254 [PMID 11323195, 17851650, 18178546]; Arsenic [PMID 25304211, 32525701]; Arsenic Trioxide [PMID 15894607, 17530438, 29876539]; Benzo[a]pyrene-7,8-diol [PMID 21028851]; Benzo[ghi]perylene [PMID 27196671]; Benzo[j]fluoranthene [PMID 27196671]; Benzo[k]fluoranthene [PMID 15566942, 17253728, 17919675, 19358281, 20471113, 21600235 and 4 more]; Bisphenol B [PMID 34186270]; Butylbenzyl phthalate [PMID 22138065, 38227285]; Butylparaben [PMID 23524099]; CGP 52608 [PMID 28238834]; CH-223191 [PMID 21513769, 23196670, 23625689, 26134484, 28655636, 29704546 and 4 more]; CHIR 99021 [PMID 34403729]; Ca ++ [PMID 16237193]; Copper [PMID 20971185]; Cyclofenil [PMID 33814510]; DDE [PMID 16040568]; DDT [PMID 17311112]; Dasatinib [PMID 20579391, 29975149, 33814510]; Dibenz[a,c]anthracene [PMID 17253728].
CYP1B1 is affected by Dioxins [PMID 20631054]; Droloxifene [PMID 12419016]; Glucose [PMID 28400208]; ICI 118551 [PMID 22167199]; Indeno[1,2,3-cd]pyrene [PMID 17253728, 27196671, 35687267]; Isradipine [PMID 33814510]; KN-93 [PMID 18089838]; L-tryptophan [PMID 32781018]; LY294002 [PMID 20093341]; Licochalcone A [PMID 26134484]; MeIQx [PMID 20307560, 20816883]; N(alpha)-methyl-L-tryptophan [PMID 31054353]; N-Desmethyltamoxifen [PMID 12419016]; N-[2-(4-bromocinnamylamino)ethyl]isoquinoline-5-sulfonamide [PMID 20093341]; N-acetyl-L-cysteine [PMID 21703343]; N-benzyloxycarbonyl-L-leucyl-L-leucyl-L-leucinal [PMID 15486049]; NADP [PMID 15720144]; NS-398 [PMID 20093341]; Nonylphenol [PMID 34974051]; O-methyleugenol [PMID 32234424]; Omeprazole [PMID 12040753, 12623754, 21703235, 25826687]; PhIP [PMID 20307560, 20702593, 20816883, 29362861, 31515600, 33945839]; Phenelzine [PMID 33814510]; Phosphorus [PMID 17715259]; Resveratrol [PMID 11100935, 11279601, 11714871, 14990334, 15142886, 15162144 and 15 more].
CYP1B1 is affected by Riluzole [PMID 33814510]; Rosiglitazone [PMID 25572481, 25596134]; Rutecarpine; Salinomycin [PMID 34806536]; StemRegenin 1 [PMID 20688981]; Temsirolimus [PMID 33814510]; Trolox [PMID 29724254]; Tungsten carbide [PMID 18078969]; U0126 [PMID 35687267]; Valacyclovir hydrochloride [PMID 33814510]; Yessotoxin [PMID 30679557]; abacavir [PMID 33814510]; actinomycin D [PMID 11752201]; adefovir pivoxil [PMID 25596134]; afimoxifene [PMID 12419016, 19460354, 19901195]; aflatoxin B1 [PMID 20106945, 32234424, 36442682]; albendazole [PMID 33814510]; alizarin [PMID 12379470]; all-trans-retinoic acid [PMID 12870655, 15075337, 15894607, 16985168, 21376804, 21934132]; all-trans-retinol [PMID 33814510]; alpha-naphthoflavone [PMID 15075337, 15280921, 16120791, 19182260, 19403181, 20823264 and 4 more]; amentoflavone [PMID 16271822]; amiloride [PMID 33814510]; amiodarone [PMID 33814510]; amlodipine [PMID 33814510].
CYP1B1 is affected by anthracene [PMID 21668866]; anthraflavic acid [PMID 11502733]; anthraquinone [PMID 11502733]; antimonite [PMID 32076005]; apigenin [PMID 16271822, 21482471, 31621310]; apomorphine [PMID 33814510]; arsenite(3-) [PMID 32076005]; avobenzone [PMID 31016361]; baicalein [PMID 12224597, 21482471]; belinostat [PMID 26272509]; benoxaprofen [PMID 33814510]; benzarone [PMID 33814510]; benzbromarone [PMID 33814510]; benzene [PMID 20359517]; benzene-1,2,4-triol [PMID 17572062]; benziodarone [PMID 33814510]; benzo[a]pyrene [PMID 11577022, 11854143, 12107646, 12117779, 15034205, 15037607 and 123 more]; benzo[a]pyrene diol epoxide I [PMID 17944540, 19150397, 20018196, 20382639]; benzo[a]pyrene-7,8-dione [PMID 16411658]; benzo[b]fluoranthene [PMID 12117779, 15566942, 17961608, 26377693, 27196671]; benzo[c]phenanthrene [PMID 9168260]; benzo[e]pyrene [PMID 12117779, 27196671]; bergomottin [PMID 15861043]; beta-naphthoflavone [PMID 12623754, 14990334, 16985168, 19389873, 19464568, 19695238 and 14 more]; bicalutamide [PMID 33814510].
CYP1B1 is affected by biochanin A [PMID 28985473, 31621310]; biotin [PMID 15219929, 15333708]; biphenyl; bis(2-ethylhexyl) phthalate [PMID 16040568, 30017959, 34801851, 34954075]; bisphenol A [PMID 12075121, 16474171, 20170705, 22687993, 23524099, 23928317 and 14 more]; bisphenol F [PMID 31601247, 34186270]; brefeldin A [PMID 22167199]; bromocriptine [PMID 33814510]; butan-1-ol [PMID 29432896]; butyric acid [PMID 27830268, 30439556, 31621310]; cadmium atom [PMID 29741670, 35301059]; cadmium dichloride [PMID 11958953, 12760830, 18560533, 25596134]; calciol [PMID 31820026]; calyculin a [PMID 10696073]; carvedilol [PMID 33814510]; chloroacetaldehyde [PMID 25596134]; chloropicrin [PMID 26352163, 28476498]; chlorpromazine [PMID 29724254, 33814510]; chlorpyrifos [PMID 19326769, 28648885]; chlorzoxazone [PMID 33814510]; chromium atom [PMID 21437242]; chromium(6+) [PMID 30690063]; chrysene [PMID 12107646, 12117779, 15566942, 17253728, 17961608, 27196671 and 1 more]; chrysin [PMID 21482471]; chrysin 5,7-dimethyl ether [PMID 15905203, 16484233, 16530937].
CYP1B1 is affected by chrysoeriol [PMID 20553787]; chrysophanol [PMID 27633141]; cidofovir anhydrous [PMID 25596134]; cirsiliol [PMID 19601638, 21482471]; cisplatin [PMID 25596134, 27392435, 27594783]; clevidipine [PMID 33814510]; clodronic acid [PMID 25596134]; clomiphene [PMID 33814510]; clomipramine [PMID 33814510]; clopidogrel [PMID 33814510]; clothianidin [PMID 32201337]; clotrimazole [PMID 33814510]; clozapine [PMID 33814510]; cobalt atom [PMID 18078969]; cobalt dichloride [PMID 19376846, 20228066]; copper(II) sulfate [PMID 12860252, 19549813]; coumestrol [PMID 19167446]; curcumin [PMID 17637178, 19018768]; cycloheximide [PMID 9145908, 19684285]; cyclophosphamide [PMID 12167460]; cyclosporin A [PMID 20106945, 25596134]; cylindrospermopsin [PMID 23726867]; daidzein [PMID 15479032, 18420780]; deoxynivalenol [PMID 20702593]; dexamethasone [PMID 28628672].
CYP1B1 is affected by dibenz[a,h]anthracene [PMID 11955671, 12117779, 17253728, 17961608, 19358281, 26377693 and 1 more]; dibenzo[a,l]pyrene [PMID 12117779, 15566942, 17612574, 23274566, 26496743, 31255691 and 1 more]; dibutyl phthalate [PMID 16040568]; dichloromethane [PMID 20359517]; diethyl phthalate [PMID 16040568]; dimethyl sulfoxide [PMID 12843640, 33723743]; diosmetin [PMID 10781868, 21482471]; dioxygen [PMID 24355420, 25596134, 28400208]; disulfiram [PMID 33814510]; diuron [PMID 24172598, 25152437, 35967413]; dorsomorphin [PMID 27188386]; doxorubicin [PMID 29803840]; dronedarone [PMID 33814510]; ebrotidine [PMID 33814510]; emodin [PMID 11502733, 14990334, 27633141]; enilconazole [PMID 32201337]; epoxiconazole [PMID 34182286]; erlotinib hydrochloride [PMID 33814510]; estrone; ethanol [PMID 29432896]; ethylbenzene [PMID 20359517]; ethylisopropylamiloride [PMID 15081870]; eugenol [PMID 17275817]; eupatorin [PMID 19601638, 21482471]; felodipine [PMID 33814510].
CYP1B1 is affected by fenofibrate [PMID 33814510]; filipin III [PMID 29724254]; fingolimod hydrochloride [PMID 29654831]; flavanone; flavone [PMID 15890477]; flavonol; fluoranthene [PMID 25268939, 27196671, 28329830]; fluoxetine [PMID 33814510]; flutamide [PMID 33814510]; formaldehyde [PMID 12679049, 20655997, 28937961]; formononetin [PMID 28985473]; fulvestrant [PMID 16280380, 19460354, 20093341, 21513769, 28985473, 29362861 and 1 more]; fumonisin B1 [PMID 24614526]; galangin; gefitinib [PMID 33814510]; genistein [PMID 12075121, 15257099, 15479032, 16474171, 23524099, 26865667 and 1 more]; glafenine [PMID 33814510]; hesperetin [PMID 10781868]; homoeriodictyol [PMID 10781868]; hydrocarbon [PMID 34653646]; hydrogen peroxide [PMID 12414654, 20044591, 25460656, 36368423]; hydroquinone [PMID 23416264, 31256213]; ifosfamide [PMID 25596134]; imatinib methanesulfonate [PMID 33814510]; imperatorin [PMID 15861043].
CYP1B1 is affected by indirubin [PMID 14637189, 20951181]; indole-3-acetic acid [PMID 30324315]; indole-3-methanol [PMID 12147290, 15890477, 17311112]; indometacin [PMID 28628672]; indoxyl sulfate [PMID 20000589]; iron dichloride [PMID 35984750]; isoimperatorin [PMID 15861043]; isoliquiritigenin [PMID 25110319, 26134484]; isopimpinellin [PMID 15861043]; isoquercitrin [PMID 16271822]; isorhamnetin [PMID 19794518]; ivermectin [PMID 32959892]; kaempferol [PMID 16271822, 19794518, 20846786, 21482471]; ketoconazole [PMID 14709627, 18420780]; kynurenine [PMID 32781018]; lansoprazole [PMID 12623754, 33814510]; lapatinib [PMID 33814510]; laquinimod [PMID 32668270]; leflunomide [PMID 24136188, 28988120, 33814510]; linuron [PMID 16040568, 30661753]; lovastatin [PMID 33814510]; luteolin [PMID 21482471, 23994263]; medroxyprogesterone acetate [PMID 32781018]; mefenamic acid [PMID 33814510]; melatonin [PMID 19919601].
CYP1B1 is affected by menadione [PMID 12414654]; mercury dibromide [PMID 26272509, 27188386]; metformin [PMID 25110054]; methoxsalen [PMID 18420780, 33814510]; methylmercury chloride [PMID 23179753, 26272509, 27188386, 28001369]; metoclopramide [PMID 33814510]; mitoxantrone [PMID 33814510]; montelukast [PMID 33814510]; myricetin [PMID 16271822, 21482471]; naphthalene [PMID 27196671]; naringin; nefazodone [PMID 33814510]; nicardipine [PMID 20067464]; nickel atom [PMID 14575637, 25583101]; nickel subsulfide [PMID 12760830]; nickel sulfate [PMID 22714537]; nifedipine [PMID 18420780, 33814510]; nilutamide [PMID 33814510]; nobiletin [PMID 22743247]; norethisterone acetate [PMID 33814510]; o-xylene [PMID 20359517]; okadaic acid [PMID 10696073]; olsalazine [PMID 33814510]; oltipraz [PMID 10775323, 15890477]; organoselenium compound.
CYP1B1 is affected by oxyphenisatine acetate [PMID 33814510]; ozone [PMID 19536146]; p-chloromercuribenzoic acid [PMID 26272509, 27188386]; panobinostat [PMID 26272509, 27188386]; paracetamol [PMID 21420995, 25064622, 25458485, 26690555, 29067470, 33387578]; paricalcitol [PMID 17715259]; pazopanib [PMID 33814510]; pentamidine [PMID 33814510]; perfluorononanoic acid [PMID 32588087]; phenanthrene [PMID 15566942, 32890658]; phenanthrenes [PMID 19365803]; phenylmercury acetate [PMID 26272509, 27188386]; phorbol 13-acetate 12-myristate [PMID 9706865, 10037446, 11728381]; polychlorinated dibenzodioxine [PMID 17850846, 19358281, 23674508]; polychlorobiphenyl [PMID 16474171]; polycyclic arene [PMID 15278913, 15471096, 15720126, 16002475, 29227181]; potassium chromate [PMID 22079256, 22714537]; primaquine [PMID 12623754, 33814510]; procarbazine [PMID 33814510]; prochloraz [PMID 20035023]; progesterone [PMID 18037150, 20660070, 32668270, 33814510]; propafenone [PMID 33814510]; propiconazole [PMID 30293151]; propranolol [PMID 22167199]; prostaglandin E2 [PMID 20093341].
CYP1B1 is affected by protein kinase inhibitor [PMID 28003376]; pyrantel [PMID 33814510]; pyrene [PMID 15566942, 19365803, 30248327, 32890658]; pyrrolizidine alkaloid [PMID 26100227]; quercetin [PMID 16271822, 17637178, 18420780, 19794518, 21256954, 21482471 and 2 more]; quercitrin [PMID 16271822]; rabeprazole [PMID 33814510]; rifampicin [PMID 29162470]; ritonavir [PMID 33814510]; rutin [PMID 16271822]; salicylamide [PMID 14729655]; sanguinarine [PMID 15993743]; scutellarein [PMID 21482471]; senecionine [PMID 26100227]; sildenafil citrate [PMID 33814510]; silicon dioxide [PMID 23806026, 25895662]; simvastatin [PMID 33814510]; sirolimus [PMID 33814510]; skatole [PMID 28571685]; sodium acetate trihydrate [PMID 31621310]; sodium arsenite [PMID 11353140, 12727804, 22714537, 25065748, 28589171, 29301061 and 2 more]; sodium dichromate [PMID 12760830]; sodium propionate [PMID 31621310]; sorafenib [PMID 33814510]; steviol [PMID 28887089].
CYP1B1 is affected by stevioside [PMID 28887089]; stilbenoid [PMID 18449500]; succimer [PMID 33814510]; sulforaphane [PMID 26833863]; sulindac [PMID 16531450, 17985343, 33814510]; sulindac sulfide [PMID 12734198, 17985343]; sunitinib [PMID 31533062]; suramin [PMID 22167199]; tamoxifen [PMID 12419016, 18420780, 19812351]; tangeretin [PMID 29626627]; temozolomide [PMID 31758290]; terbinafine [PMID 33814510]; tert-butyl hydroperoxide [PMID 12414654]; tetracene-5,12-dione [PMID 17253728]; tetraphene [PMID 7505439, 8022408, 8674863, 9783729, 10497882, 12117779 and 14 more]; thapsigargin [PMID 29453283]; ticlopidine [PMID 33814510]; titanium dioxide [PMID 19835593]; tolcapone [PMID 33814510]; toluene [PMID 20359517]; tolvaptan [PMID 33814510]; tranilast [PMID 25826687]; trazodone [PMID 33814510]; triadimefon [PMID 26705709]; trichloroethene [PMID 20359517].
CYP1B1 is affected by trichostatin A [PMID 12927368, 14575637, 15713371, 24935251, 26272509, 27188386 and 1 more]; triclocarban [PMID 22761658, 23524099, 31576746]; triclosan [PMID 30447264, 30510588]; troglitazone [PMID 19140230, 28973697, 33814510]; urethane [PMID 28818685]; valdecoxib [PMID 33814510]; valproic acid [PMID 17292431, 23179753, 24383497, 24896083, 24935251, 25192806 and 3 more]; varenicline [PMID 33814510]; voriconazole [PMID 33814510]; vorinostat [PMID 15713371, 18769122, 26272509, 27188386]; wortmannin [PMID 29724254]; zafirlukast [PMID 33814510]; zearalenone [PMID 15157572]; zidovudine [PMID 20370541]; zoledronic acid [PMID 24714768, 25596134].
CYP1B1 is in a complex with AHR; AHRR; ARNT; BRCA1; EP300; ESR1; KAT2B; NCOA1; NCOA2; NCOA3; NRIP1; RORA; SMARCA4; SP1.